(Gal)2 (GalNAc)1 (Glc)1 (GlcA)1 (GlcNAc)1 (Cer)1
KEGG glycan G05572

Properties
  Mass: 1068.9 (Cer)
  Composition: (Gal)2 (GalNAc)1 (Glc)1 (GlcA)1 (GlcNAc)1 (Cer)1

Cross-references
  CCSD
  GlyTouCan: G75277CR
  JCGGDB: JCGG-STR001816
